MNXR185850: glutathione gamma-glutamate hydrolase

Reaction: L-glutamate + S-(1-hydroxy-3-methylhexan-3-yl)-L-cysteinylglycine = 3-(glutathion-S-yl)-3-methylhexan-1-ol + H2O
Mass and charge balanced.
Compounds:
- L-glutamate (MNXM741173; chebi:29985), C5H8NO4, charge -1, SMILES [NH3+][C@@H](CCC(=O)[O-])C(=O)[O-]
- S-(1-hydroxy-3-methylhexan-3-yl)-L-cysteinylglycine (MNXM748125; chebi:145804), C12H24N2O4S, charge 0, SMILES CCCC(C)(CCO)SC[C@H]([NH3+])C(=O)NCC(=O)[O-]
- 3-(glutathion-S-yl)-3-methylhexan-1-ol (MNXM818994; metacycM:CPD-21199), C17H30N3O7S, charge -1, SMILES CCCC(C)(CCO)SC[C@H](NC(=O)CC[C@H]([NH3+])C(=O)[O-])C(=O)NCC(=O)[O-]
- H2O (WATER; mnx:WATER), H2O, charge 0, SMILES [H]O[H]
EC numbers: 3.4.19.13 (glutathione gamma-glutamate hydrolase)

The same reaction in each source database:
- MetaCyc RXN-19604: 3-(glutathion-S-yl)-3-methylhexan-1-ol + H2O => S-(6-hydroxy-4-methylhexan-4-yl)-L-cysteinylglycine + L-glutamate
- ModelSEED rxn44650: H2O + 3-(glutathion-S-yl)-3-methylhexan-1-ol = L-Glutamate + 3-methyl-3-sulfanylhexan-1-ol-[Cys-Gly] conjugate
